N,N'-monomethylenebis(pyridiniumaldoxime)
Sus scrofa, Comparative Toxicogenomics Database, MeSH C005514

N,N'-monomethylenebis(pyridiniumaldoxime) results in decreased activity of protein:
- MAOA (PMID 21195145)

Interactions in context:
- N,N'-monomethylenebis(pyridiniumaldoxime) inhibits the reaction [cyclohexyl methylphosphonofluoridate results in decreased activity of ACHE protein] (PMID 20888357)
- N,N'-monomethylenebis(pyridiniumaldoxime) inhibits the reaction [Paraoxon results in decreased activity of ACHE protein] (PMID 20971170)
- N,N'-monomethylenebis(pyridiniumaldoxime) inhibits the reaction [Sarin results in decreased activity of ACHE protein] (PMID 20888357)
- N,N'-monomethylenebis(pyridiniumaldoxime) inhibits the reaction [S-(N,N-diethylaminoethyl) isobutyl methylphosphothiolate results in decreased activity of ACHE protein] (PMID 20888357)
- N,N'-monomethylenebis(pyridiniumaldoxime) inhibits the reaction [VX-agent results in decreased activity of ACHE protein] (PMID 20888357)
